A KEGG ortholog group

## Pathways
Spliceosome (map03040)

## Functional classification
KEGG Orthology (KO) > Brite Hierarchies > Protein families: genetic information processing > Spliceosome
Spliceosome > Complex A > U1 snRNP components > U1 related factors
Spliceosome > Complex B > U1 snRNP components > U1 related factors

Name of this ortholog: RNA-binding protein 25
KEGG ortholog K12822
Symbol: RBM25, S164

## Genes in model organisms
Homo sapiens (human): RBM25
Mus musculus (house mouse): Rbm25
Drosophila melanogaster (fruit fly): CG4119
Caenorhabditis elegans (nematode): rbm-25
Arabidopsis thaliana (thale cress): AT1G60200
Rattus norvegicus (rat): Rbm25, Rbm25l1
Danio rerio (zebrafish): rbm25b, rbm25a
Oryza sativa japonica (Japanese rice): 4345578

## References
Zhou A et al. Novel splicing factor RBM25 modulates Bcl-x pre-mRNA 5' splice site selection. Mol Cell Biol 28:5924-36 (2008) doi:10.1128/MCB.00560-08
